Reaction: sucrose + H(+) + ADP = ADP-alpha-D-glucose + D-fructose
Mass and charge balanced.

The same reaction in each source database:
- KEGG: ADP + Sucrose <=> ADP-glucose + D-Fructose
- Rhea: ADP-alpha-D-glucose + D-fructose = sucrose + ADP + H(+)
- ModelSEED: ADP + Sucrose = D-Fructose + ADPglucose

Names: ADP-glucose:D-fructose 2-alpha-D-glucosyltransferase; R08676; sucrose synthase
EC numbers: 2.4.1.13 (sucrose synthase)
Source identifiers: KEGG R08676, Rhea 55080, ModelSEED rxn14104
MetaNetX MNXR150379
